Adipose Stem Cells in Bone Regeneration and Bone Tissue Engineering
The Role of Adipose Stem Cells in Bone Regeneration and Bone Tissue Engineering. Wolfgang Mende, et al. Cells. 2021 May;10(5):975. PMC8143357, F4

The BMP-2 signaling pathway. BMP-2 binds to a serine/threonine kinase receptor, leading to phosphorylation and activation of SMAD1/5/8. Therefore, SMAD4 can bind to SMAD1/5/8 to form a complex. This complex moves to the nucleus and binds to a specific SMAD binding element. This stimulates the expression of osteogenic genes such as RUNX2 and Osterix.

Candidate Homo sapiens genes, from OCR of the figure and alias matching: BMP2, SMAD5, SMAD1, SMAD4
Candidate Mus musculus genes, from OCR of the figure and alias matching: Bmp2, Smad5, Smad1, Smad4
